moaR1 regulon
Mycobacterium tuberculosis H37Rv, Abasy Atlas

Regulator gene: transcriptional regulator MoaR

Targets (2):
- eccD5, ESX-5 type VII secretion system protein EccD: weak evidence
- yrbE1A, membrane protein: weak evidence
